MNXR186127: reaction in the MetaNetX namespace

Reaction: hydrogen sulfide (MNXM1366460) = methanethiol (MNXM652) + a [Co(I) methanethiol-specific corrinoid protein] (MNXM7546)
Not balanced or not checked.
Compounds:
- hydrogen sulfide (MNXM1366460; chebi:29919), HS, charge -1, SMILES [H][S-]
- methanethiol (MNXM652; chebi:16007), CH4S, charge 0, SMILES [H]SC([H])([H])[H]
- a [Co(I) methanethiol-specific corrinoid protein] (MNXM7546; metacycM:MtsB-Proteins), C54H79CoN14O9*2, charge 0, SMILES [*]N[C@@H](CC1=CNC=[N+]1[Co-4]123N4C5=C(C)C6=[N+]1C(=CC1=[N+]2C(=C(C)C2=[N+]3[C@@](C)([C@H]4[C@H](CC(N)=O)[C@@]5(C)CCC(=O)NC[C@@H](C)O)[C@@](C)(CC(N)=O)[C@@H]2CCC(N)=O)[C@@](C)(CC(N)=O)[C@@H]1CCC(N)=O)C(C)(C)[C@@H]6CCC(N)=O)C([*])=O

The same reaction in each source database:
- ModelSEED rxn45128: MTTL + MtsB-Proteins = H2S
